pyridoxine (Homo sapiens): relations recorded in PathBank
The pairs below are inferred automatically from reactions and complexes. Any citations are for those, not for the pair itself.

pyridoxine is used to produce pyridoxine 5'-phosphate [PMID 10987144, 15249053].
pyridoxine reacts with phosphoric acid.